Organism: Homo sapiens

Complexes listed under this subunit:
- HT_DM_Cluster482: [this subunit], NOVA1, MSI2, NOVA2 [Compleat; PMID 22036573]

Subunit: MSI1